Ortholog: HIV-1 p6-gag
KEGG ortholog K25667
Symbol: p6gag

Pathways
  Viral life cycle - HIV-1 (map03250)

Functional classification
  KEGG Orthology (KO) > Brite Hierarchies > Viral protein families > Viral proteins
  Viral proteins > ssRNA-RT viruses > Human immunodeficiency virus

References
  Martoglio B et al. Signal peptide fragments of preprolactin and HIV-1 p-gp160 interact with calmodulin. EMBO J 16:6636-45 (1997) PMID:9362478
